o-succinylbenzoate synthase
KEGG ortholog K02549
Symbol: menC
EC: 4.2.1.113

## Reactions catalysed
* 2-Succinylbenzoate + H2O <=> (1R,6R)-6-Hydroxy-2-succinylcyclohexa-2,4-diene-1-carboxylate (R04031)

## Pathways
* Ubiquinone and other terpenoid-quinone biosynthesis (map00130)
* Metabolic pathways (map01100)
* Biosynthesis of secondary metabolites (map01110)
* Biosynthesis of cofactors (map01240)

## Modules
* Menaquinone biosynthesis, chorismate (+ polyprenyl-PP) => menaquinol (M00116)
* Phylloquinone biosynthesis, chorismate (+ phytyl-PP) => phylloquinol (M00932)

## Functional classification
* Enzymes > 4. Lyases > 4.2  Carbon-oxygen lyases > 4.2.1  Hydro-lyases > 4.2.1.113  o-succinylbenzoate synthase

## Genes in model organisms
* Escherichia coli K-12 MG1655: menC
* Bacillus subtilis subsp. subtilis 168: menC
* Mycobacterium tuberculosis H37Rv: menC
* Synechocystis sp. PCC 6803: sll0409

## Cross-references
* COG: COG1441

## References
* Sharma V et al. Menaquinone (vitamin K2) biosynthesis: cloning, nucleotide sequence, and expression of the menC gene from Escherichia coli. J Bacteriol 175:4917-21 (1993) PMID:8335646
